TPTEP2 (Homo sapiens): relations recorded in Comparative Toxicogenomics Database

TPTEP2 is affected by acrylamide [PMID 32763439]; benzo[a]pyrene [PMID 27901495]; sunitinib [PMID 31533062].